EC 3.4.14.5: dipeptidyl-peptidase IV (BRENDA) (part 29 of 33)
Reaction: release of an N-terminal dipeptide, Xaa-Yaa-/-Zaa-, from a polypeptide, preferentially when Yaa is Pro, provided Zaa is neither Pro nor hydroxyproline
Substrates and products in Sus scrofa: N-(Gly-Pro)-N'-6-(maleimidyl)hexanoyl-rhodamine 110 + H2O -> Gly-Pro + N-6-(maleimidyl)hexanoyl-rhodamine 110 (fluorogenic substrate, membrane-anchored on the cell surface in a cell-based assay) [Lorey 2002]; N-(Gly-Pro)-N'-acetyl-rhodamine 110 + H2O -> Gly-Pro + N-acetyl-rhodamine 110 (fluorogenic substrate, membrane-anchored on the cell surface in a cell-based assay) [Lorey 2002]; N-(Gly-Pro)-N'-chloroacetyl-rhodamine 110 + H2O -> Gly-Pro + N-chloroacetyl-rhodamine 110 (fluorogenic substrate, membrane-anchored on the cell surface in a cell-based assay) [Lorey 2002]; oligomerization state is important for interaction with other compounds, enzyme binds via Leu294 and Val341 to adenosine deaminase at T-cells, which is controlled by formation of a tetramer and glycosylation at Asn279 [Engel 2003]; Gly-Pro-p-nitroanilide + H2O -> Gly-Pro + p-nitroaniline [Taldone 2008]; glucagon-like peptide-1 + H2O -> ? [Drucker 2007]; glucose-dependent insulinotropic polypeptide + H2O -> ? [Drucker 2007]; pituitary adenylate cyclase-activating polypeptide + H2O -> ? (pituitary adenylate cyclase-activating polypeptide (PACAP) is a neuropeptide with promising therapeutic applications for the treatment of several pathophysiological states related to neurodegenerative diseases. However, its use for therapeutic applications is actually limited by its restricted bioavailability and rapid degradation. N-terminal modifications confer resistance to dipeptidyl peptidase IV, a major proteolytic process involved in PACAP degradation) [Bourgault 2008]
Activators (+) in Sus scrofa: chymotrypsin A (strongly activates) [Fukasawa 1981b]; papain (strongly activates) [Fukasawa 1981b]
Inhibitors (-) in Sus scrofa: proline substrates, Pro in P1, with R configuration in P2 are inhibitors of the hydrolysis of proline substrates with an S,S configuration in an uncompetitive or mixed inhibition type [Heins 1988]; diethyldicarbonate (modification of 4 His residues per subunit using diethyldicarbonate results in 30% inactivation) [Harada 1984]; N-bromosuccinimide (almost completely inactivates with the modification of only one Trp residue per subunit, protective action of the substrate and inhibitors such as Ala-Pro-Ala and Pro-Pro) [Harada 1984]; diisopropyl fluorophosphate [Fukasawa 1983, Ichinose 1982, Yoshimoto 1982, Fukasawa 1981b, Kenny 1976, Ohkubo 1994]; 1,10-phenanthroline (slight) [Yoshimoto 1982]; EDTA (slight) [Yoshimoto 1982]; iodoacetate (slight) [Yoshimoto 1982]; NEM (slight) [Yoshimoto 1982]; PCMB (slight) [Yoshimoto 1982]; phenylmethylsulfonyl fluoride (slight) [Yoshimoto 1982]; Zn2+ [Yoshimoto 1982, Ohkubo 1994]; Gly-L-Pro (competitive inhibition of hydrolysis of Gly-L-Pro-4-nitroanilide) [Svensson 1978]; phenylmethylsulfonyl fluoride (resistant to inhibition) [Kenny 1976]; 4-(2-aminoethyl)-benzenesulfonyl fluoride [Ohkubo 1994]; Cd2+ [Ohkubo 1994]; Cu2+ (1 mM, 17% inhibition) [Ohkubo 1994]; Diprotin A [Ohkubo 1994]; Hg2+ [Ohkubo 1994]; Ni2+ [Ohkubo 1994]; phenylmethylsulfonyl fluoride [Ohkubo 1994]; Ala-PSI[CS-N]-pyrrolidide [Stockel-Maschek 2000]; Ala-PSI[CS-N]-thiazolidide [Stockel-Maschek 2000]; Ala-pyrrolidide [Stockel-Maschek 2000]; Ala-thiazolidide [Stockel-Maschek 2000]; Ile-azetidide [Stockel-Maschek 2000]; Ile-morpholide [Stockel-Maschek 2000]; Ile-piperidide [Stockel-Maschek 2000]; Ile-PSI[CS-N]-pyrrolidide [Stockel-Maschek 2000]; Ile-PSI[CS-N]-thiazolidide [Stockel-Maschek 2000]; Ile-Pyrr-CN [Stockel-Maschek 2000]; Ile-pyrrolidide [Stockel-Maschek 2000]; Ile-thiazolidide [Stockel-Maschek 2000]; inhibition kinetics [Stockel-Maschek 2000]; Nepsilon-nitrobenzyloxycarbonyl-Lys-azetidide [Stockel-Maschek 2000]; Nepsilon-nitrobenzyloxycarbonyl-Lys-piperidide [Stockel-Maschek 2000]; Nepsilon-nitrobenzyloxycarbonyl-Lys-Pyrr-CN [Stockel-Maschek 2000]; Nepsilon-nitrobenzyloxycarbonyl-Lys-pyrrolidide [Stockel-Maschek 2000]; Nepsilon-nitrobenzyloxycarbonyl-Lys-thiazolidide [Stockel-Maschek 2000]; Pro-Pro-PSI[P(OPh-4Ac)2 (2 diastereomers) [Stockel-Maschek 2000]; Pro-Pro-PSI[P(OPh-4Cl)2] (2 diastereomers) [Stockel-Maschek 2000]; Pro-PSI[CH2-N]-pyrrolidide [Stockel-Maschek 2000]; Val-PSI[CS-N]-pyrrolidide [Stockel-Maschek 2000]; Val-PSI[CS-N]-thiazolidide [Stockel-Maschek 2000]
Inhibitors (-) in Sus scrofa: Val-PSI[PO(OCH3)-N]-pyrrolidide (2 diastereomers) [Stockel-Maschek 2000]; Val-pyrrolidide [Stockel-Maschek 2000]; Val-thiazolidide [Stockel-Maschek 2000]; human HIV-1 Ala2-Tat(1-9) peptide (amino acid sequence MAPVDPNIE) [Faust 2003]; human HIV-1 Arg2-Tat(1-9) peptide (amino acid sequence MRPVDPNIE) [Faust 2003]; human HIV-1 Asn2-Tat(1-9) peptide (amino acid sequence MNPVDPNIE) [Faust 2003]; human HIV-1 Asp2-Tat(1-9) peptide (amino acid sequence MDPVDPNIE, moderate inhibitor) [Faust 2003]; human HIV-1 Cys2-Tat(1-9) peptide (amino acid sequence MCPVDPNIE) [Faust 2003]; human HIV-1 Gln2-Tat(1-9) peptide (amino acid sequence MQPVDPNIE) [Faust 2003]; human HIV-1 Glu2-Tat(1-9) peptide (amino acid sequence MEPVDPNIE, moderate inhibitor) [Faust 2003]; human HIV-1 Gly2-Tat(1-9) peptide (amino acid sequence MGPVDPNIE) [Faust 2003]; human HIV-1 His2-Tat(1-9) peptide (amino acid sequence MHPVDPNIE, strong inhibitor) [Faust 2003]; human HIV-1 Ile2-Tat(1-9) peptide (amino acid sequence MIPVDPNIE) [Faust 2003]; human HIV-1 Leu2-Tat(1-9) peptide (amino acid sequence MLPVDPNIE) [Faust 2003]; human HIV-1 Lys2-Tat(1-9) peptide (amino acid sequence MKPVDPNIE) [Faust 2003]; human HIV-1 Met2-Tat(1-9) peptide (amino acid sequence MMPVDPNIE) [Faust 2003]; human HIV-1 Phe2-Tat(1-9) peptide (amino acid sequence MFPVDPNIE, strong inhibitor) [Faust 2003]; human HIV-1 Pro2-Tat(1-9) peptide (amino acid sequence MPPVDPNIE) [Faust 2003]; human HIV-1 Ser2-Tat(1-9) peptide (amino acid sequence MSPVDPNIE) [Faust 2003]; human HIV-1 Tat(1-9) peptide (amino acid sequence MDPVDPNIE, N-terminal peptide of the viral Tat protein, natural inhibitor, inhibits antigen-, anti-CD-3- and mitogen-induced activation of human T-cells) [Faust 2003]; human HIV-1 Thr2-Tat(1-9) peptide (amino acid sequence MTPVDPNIE, weak inhibitor) [Faust 2003]; human HIV-1 Trp2-Tat(1-9) peptide (amino acid sequence MWPVDPNIE, most effective Tat peptide inhibitor derivative) [Faust 2003]; human HIV-1 Tyr2-Tat(1-9) peptide (amino acid sequence MYPVDPNIE, strong inhibitor) [Faust 2003]; human HIV-1 Val2-Tat(1-9) peptide (amino acid sequence MVPVDPNIE) [Faust 2003]; interleukin-2 peptide Met-IL-2(1-9) (amino acid sequence MAPTSSSTKK, weak inhibitor) [Faust 2003]; Met-(4-benzoyl-phenylalanine)-DPVDPNIE [Faust 2003]; Met-(4-nitrophenyl-alanine)-DPVDPNIE (strong inhibitor) [Faust 2003]; Met-(beta-(1-naphthyl)-alanine)-DPVDPNIE (strong inhibitor) [Faust 2003]; Met-(beta-(2-naphthyl)-alanine)-DPVDPNIE (strong inhibitor) [Faust 2003]
Inhibitors (-) in Sus scrofa: Met-(beta-(3-benzothienyl)-alanine)-DPVDPNIE (strong inhibitor) [Faust 2003]; Met-(beta-(3-biphenyl)-alanine)-DPVDPNIE [Faust 2003]; Met-(beta-(4-pyridyl)-alanine)-DPVDPNIE [Faust 2003]; Met-GCSF(1-9) peptide (GCSF is the granulocyte colony stimulating factor, weak inhibitor) [Faust 2003]; the MWP sequence motif is important for inhibition [Faust 2003]; Nepsilon-nitrobenzyloxycarbonyl-Lys-thiazolidide (suppresses mitogen- and alloantigen-induced T-cell proliferation, B-cell differentiation, immunoglobulin secretion and modulates cytokine production) [Faust 2003]; thromboxane A2 receptor peptide TXA2-R(1-9) (N-terminal MWP sequence motif MWPNGSSLG, strong inhibitor) [Faust 2003]; W2-interleukin-2 peptide Met-IL-2(1-9) (amino acid sequence MWPTSSSTKK) [Faust 2003]; W2-Met-GCSF(1-9) peptide (GCSF is the granulocyte colony stimulating factor) [Faust 2003]; Ile-Pro (competitive) [Stoeckel-Maschek 2003]; Ile-pyrrolidide (competitive) [Stoeckel-Maschek 2003]; Ile-thiazolidide (competitive) [Stoeckel-Maschek 2003]; Nepsilon-nitrobenzyloxycarbonyl-Lys-Pro (competitive) [Stoeckel-Maschek 2003]; Nepsilon-nitrobenzyloxycarbonyl-Lys-pyrrolidide (competitive) [Stoeckel-Maschek 2003]; Nepsilon-nitrobenzyloxycarbonyl-Lys-thiazolidide (competitive) [Stoeckel-Maschek 2003]; Phe-Pro-PSI[P(OEt)2] (diastereomeric mixture, competitive) [Stoeckel-Maschek 2003]; Trp-Pro (linear mixed-type) [Stoeckel-Maschek 2003]; Trp-pyrrolidide (competitive) [Stoeckel-Maschek 2003]; Trp-thiazolidide (competitive) [Stoeckel-Maschek 2003]; Lys-pyrrolidide [Rosenblum 2003]; Nepsilon-nitrobenzyloxycarbonyl-Lys-thiazolide (specific) [Lorey 2002]; 1-[2-amino-3-(4-iodophenyl)propanoyl]pyrrolidine--2-carbonitrile [Engel 2003]; diphenyl [1-(N-(15-oxo-19-[(4R)-2-oxohexahydro-1H-thieno[3,4-d]imidazol-4-yl]-4,7,10-trioxa-14-azanonadec-1-yl)-L-glutaminyl)pyrrolidin-2-yl]phosphonate (irreversible inhibitor) [Gilmore 2006]; 6-{2-[2-(5-cyano-4,5-dihydropyrazol-1-yl)-2-oxoethylamino]ethylamino}nicotinonitrile (i.e. KR-62436, IC50: 0.00049 mM, selective competitive inhibitor, good lead compound for further development as a new anti-diabetic agent, almost completely inhibits DPP-IV mediated degradation of glucagon-like peptide-1) [Kim 2005]; atorvastatin (competitive) [Taldone 2008]; valine pyrrolidide [Drucker 2007]; 7-[(3R)-3-amino-1-oxo-4-(2,5-difluorophenyl)butyl]-5,6,7,8-tetrahydro-3-(trifluoromethyl)-1,2,4-triazolo[4,3-a]pyrazine (inhibition of DPP-IV does not alter the circulating levels of insulin-like growth factor 1 (biomarker for the physiological relevance of DPP-IV activity) in the growing pig) [Faidley 2006]
Ki in Sus scrofa: 0.000054 mM for Pro-Pro-PSI[P(OPh-4Ac)2 (diastereomer 1) [Stockel-Maschek 2000]; 0.000092 mM for Nepsilon-nitrobenzyloxycarbonyl-Lys-thiazolidide [Stockel-Maschek 2000]; 0.00013 mM for Ile-thiazolidide [Stockel-Maschek 2000]; 0.0002 mM for Ile-PSI[CS-N]-thiazolidide [Stockel-Maschek 2000]; 0.00021 mM for Val-PSI[CS-N]-thiazolidide [Stockel-Maschek 2000]; 0.00022 mM for Ile-pyrrolidide [Stockel-Maschek 2000]; 0.00024 mM for Nepsilon-nitrobenzyloxycarbonyl-Lys-Pyrr-CN [Stockel-Maschek 2000]; 0.00026 mM for Val-pyrrolidide [Stockel-Maschek 2000]; 0.00027 mM for Nepsilon-nitrobenzyloxycarbonyl-Lys-pyrrolidide [Stockel-Maschek 2000]; 0.00027 mM for Val-thiazolidide [Stockel-Maschek 2000]; 0.00034 mM for Ala-thiazolidide [Stockel-Maschek 2000]; 0.00099 mM for Ile-Pyrr-CN [Stockel-Maschek 2000]; 0.001 mM for Ile-PSI[CS-N]-pyrrolidide [Stockel-Maschek 2000]; 0.0011 mM for Val-PSI[CS-N]-pyrrolidide [Stockel-Maschek 2000]; 0.0016 mM for Nepsilon-nitrobenzyloxycarbonyl-Lys-piperidide (pH 7.6, 30°C) [Stockel-Maschek 2000]; 0.00228 mM for Nepsilon-nitrobenzyloxycarbonyl-Lys-azetidide [Stockel-Maschek 2000]; 0.00238 mM for Ile-azetidide [Stockel-Maschek 2000]; 0.00373 mM for Ile-piperidide [Stockel-Maschek 2000]; 0.004 mM for Nepsilon-nitrobenzyloxycarbonyl-Lys-piperidide [Stockel-Maschek 2000]; 0.004 mM for Ile-morpholide (pH 7.6, 30°C) [Stockel-Maschek 2000]; 0.0043 mM for Ile-morpholide [Stockel-Maschek 2000]; 0.0053 mM for Pro-Pro-PSI[P(OPh-4Ac)2 (diastereomer 2) [Stockel-Maschek 2000]; 0.0079 mM for Ala-PSI[CS-N]-thiazolidide [Stockel-Maschek 2000]; 0.00906 mM for Ala-pyrrolidide [Stockel-Maschek 2000]; 0.0104 mM for Pro-Pro-PSI[P(OPh-4Cl)2] (diastereomer 1) [Stockel-Maschek 2000]; 0.0476 mM for Ala-PSI[CS-N]-pyrrolidide [Stockel-Maschek 2000]; 0.0669 mM for Pro-Pro-PSI[P(OPh-4Cl)2] (diastereomer 2) [Stockel-Maschek 2000]; 0.18 mM for Val-PSI[PO(OCH3)-N]-pyrrolidide (diastereomer 1) [Stockel-Maschek 2000]; 0.215 mM for Val-PSI[PO(OCH3)-N]-pyrrolidide (diastereomer 2) [Stockel-Maschek 2000]; 0.889 mM for Pro-PSI[CH2-N]-pyrrolidide [Stockel-Maschek 2000]; 0.0000022 mM for human HIV-1 Trp2-Tat(1-9) peptide [Faust 2003]; 0.000092 mM for Nepsilon-nitrobenzyloxycarbonyl-Lys-thiazolidide (pH 7.6, 30°C) [Stoeckel-Maschek 2003]; 0.00013 mM for Ile-thiazolidide (pH 7.6, 30°C) [Stoeckel-Maschek 2003]; 0.00022 mM for Ile-pyrrolidide (pH 7.6, 30°C) [Stoeckel-Maschek 2003]; 0.00027 mM for Nepsilon-nitrobenzyloxycarbonyl-Lys-pyrrolidide (pH 7.6, 30°C) [Stoeckel-Maschek 2003]
Ki in Sus scrofa: 0.002 mM for Trp-pyrrolidide (pH 7.6, 30°C) [Stoeckel-Maschek 2003]; 0.008 mM for Trp-thiazolidide (pH 7.6, 30°C) [Stoeckel-Maschek 2003]; 0.012 mM for Nepsilon-nitrobenzyloxycarbonyl-Lys-Pro (pH 7.6, 30°C) [Stoeckel-Maschek 2003]; 0.015 mM for Ile-Pro (pH 7.6, 30°C) [Stoeckel-Maschek 2003]; 0.044 mM for Trp-Pro-PSI[P(OEt)2] diastereomer 1 (pH 7.6, 30°C) [Stoeckel-Maschek 2003]; 0.057 mM for Trp-Pro (pH 7.6, 30°C) [Stoeckel-Maschek 2003]; 0.076 mM for Phe-Pro-PSI[P(OEt)2] diastereomeric mixture (pH 7.6, 30°C) [Stoeckel-Maschek 2003]; 1.23 mM for Pro-Pro-PSI[P(OEt)2] diastereomeric mixture (pH 7.6, 30°C) [Stoeckel-Maschek 2003]; 0.0000251 mM for 1-[2-amino-3-(4-iodophenyl)propanoyl]pyrrolidine--2-carbonitrile [Engel 2003]; 0.04316 mM for diphenyl [1-(N-(15-oxo-19-[(4R)-2-oxohexahydro-1H-thieno[3,4-d]imidazol-4-yl]-4,7,10-trioxa-14-azanonadec-1-yl)-L-glutaminyl)pyrrolidin-2-yl]phosphonate [Gilmore 2006]; 0.0578 mM for atorvastatin (37°C, pH 8.0) [Taldone 2008]
IC50 in Sus scrofa: 0.00049 mM for 6-{2-[2-(5-cyano-4,5-dihydropyrazol-1-yl)-2-oxoethylamino]ethylamino}nicotinonitrile (i.e. KR-62436, IC50: 0.00049 mM, selective competitive inhibitor, good lead compound for further development as a new anti-diabetic agent, almost completely inhibits DPP-IV mediated degradation of glucagon-like peptide-1) [Kim 2005]; 0.175 mM for atorvastatin (37°C, pH 8.0) [Taldone 2008]
KM in Sus scrofa: Km values for X-Pro-4-nitroanilides [Heins 1988]; 0.67 mM for Gly-Pro-4-nitroanilide [Fukasawa 1983]; 0.33 mM for Gly-Pro-4-nitroanilide [Ichinose 1982]; 0.57 mM for Gly-Pro-7-amido-4-methylcoumarin [Yoshimoto 1982]; 0.63 mM for Gly-Pro-4-nitroanilide [Yoshimoto 1982]; 0.82 mM for Ala-Ala-2-naphthylamide [Yoshimoto 1982]; 0.24 mM for Gly-L-Pro-4-nitroanilide [Svensson 1978]; 0.00058 mM for N-(Ala-Pro)-N'-6-(3,4-dichloromaleimidyl)-hexanoyl-rhodamine 110 [Lorey 2000]; 0.0011 mM for N-(Gly-Pro)-N'-(4-chloromethyl)benzoyl-rhodamine 110 [Lorey 2000]; 0.0013 mM for Gly-L-Pro-rhodamine 110-(N-pentyl)maleimide [Lorey 2000]; 0.0015 mM for N-(Gly-Pro)-N'-(5-bromopentanoyl)-rhodamine 110 [Lorey 2000]; 0.0027 mM for N-(Gly-Pro)-N'-4-(maleimidyl)butanoyl-rhodamine 110 [Lorey 2000]; 0.0038 mM for N-(Gly-Pro)-N'-(4-chlorobutanoyl)-rhodamine 110 [Lorey 2000]; 0.0038 mM for N-(Gly-Pro)-N'-(5-chloropentanoyl)-rhodamine 110 [Lorey 2000]; 0.0062 mM for N-(Gly-Pro)-N'-chloroacetyl-rhodamine 110 [Lorey 2000]; 0.0174 mM for N-(Gly-Pro)-N'-acetyl-rhodamine 110 [Lorey 2000]; 0.00058 mM for N-(Ala-Pro)-N'-6-(3,4-dichloromaleimidyl)-hexanoyl-rhodamine 110 (pH 7.2, 30°C) [Lorey 2002]; 0.0011 mM for N-(Gly-Pro)-N'-(4-chloromethyl)benzoyl-rhodamine 110 (pH 7.2, 30°C) [Lorey 2002]; 0.0013 mM for Gly-L-Pro-rhodamine 110-(N-pentyl)maleimide (pH 7.2, 30°C) [Lorey 2002]; 0.0015 mM for N-(Gly-Pro)-N'-(5-bromopentanoyl)-rhodamine 110 (pH 7.2, 30°C) [Lorey 2002]; 0.0027 mM for N-(Gly-Pro)-N'-4-(maleimidyl)butanoyl-rhodamine 110 (pH 7.2, 30°C) [Lorey 2002]; 0.0038 mM for N-(Gly-Pro)-N'-(4-chlorobutanoyl)-rhodamine 110 (pH 7.2, 30°C) [Lorey 2002]; 0.0038 mM for N-(Gly-Pro)-N'-(5-chloropentanoyl)-rhodamine 110 (pH 7.2, 30°C) [Lorey 2002]; 0.0062 mM for N-(Gly-Pro)-N'-chloroacetyl-rhodamine 110 (pH 7.2, 30°C) [Lorey 2002]; 0.0174 mM for N-(Gly-Pro)-N'-acetyl-rhodamine 110 (pH 7.2, 30°C) [Lorey 2002]
kcat in Sus scrofa: turnover-numbers for X-Pro-4-nitroanilides [Heins 1988]; 0.55 s-1 for N-(Ala-Pro)-N'-6-(3,4-dichloromaleimidyl)-hexanoyl-rhodamine 110 [Lorey 2000]; 0.7 s-1 for N-(Gly-Pro)-N'-(4-chlorobutanoyl)-rhodamine 110 [Lorey 2000]; 1.6 s-1 for N-(Gly-Pro)-N'-chloroacetyl-rhodamine 110 [Lorey 2000]; 3.22 s-1 for N-(Gly-Pro)-N'-(5-bromopentanoyl)-rhodamine 110 [Lorey 2000]; 3.4 s-1 for N-(Gly-Pro)-N'-(4-chloromethyl)benzoyl-rhodamine 110 [Lorey 2000]; 8 s-1 for N-(Gly-Pro)-N'-4-(maleimidyl)butanoyl-rhodamine 110 [Lorey 2000]; 8 s-1 for N-(Gly-Pro)-N'-(5-chloropentanoyl)-rhodamine 110 [Lorey 2000]; 0.55 s-1 for N-(Ala-Pro)-N'-6-(3,4-dichloromaleimidyl)-hexanoyl-rhodamine 110 (pH 7.2, 30°C) [Lorey 2002]; 0.7 s-1 for N-(Gly-Pro)-N'-(4-chlorobutanoyl)-rhodamine 110 (pH 7.2, 30°C) [Lorey 2002]; 1.6 s-1 for N-(Gly-Pro)-N'-chloroacetyl-rhodamine 110 (pH 7.2, 30°C) [Lorey 2002]; 3.22 s-1 for N-(Gly-Pro)-N'-(5-bromopentanoyl)-rhodamine 110 (pH 7.2, 30°C) [Lorey 2002]; 3.4 s-1 for N-(Gly-Pro)-N'-(4-chloromethyl)benzoyl-rhodamine 110 (pH 7.2, 30°C) [Lorey 2002]; 8 s-1 for N-(Gly-Pro)-N'-4-(maleimidyl)butanoyl-rhodamine 110 (pH 7.2, 30°C) [Lorey 2002]; 8 s-1 for N-(Gly-Pro)-N'-(5-chloropentanoyl)-rhodamine 110 (pH 7.2, 30°C) [Lorey 2002]
Specific activity in Sus scrofa: 37.99 µmol/min/mg [Heins 1988]; 18.83 µmol/min/mg [Ichinose 1982]; 9.29 µmol/min/mg [Yoshimoto 1982]; 13.9 µmol/min/mg [Macnair 1979]; 8 µmol/min/mg [Ohkubo 1994]; 0.000025 µmol/min/mg (U937 cells, substrate Gly-Pro-4-nitroanilide) [Lorey 2002]; 51.9 µmol/min/mg (purified enzyme, substrate Gly-Pro-4-nitroanilide) [Lorey 2002]; 42 µmol/min/mg (above, purified enzyme) [Engel 2003]
Localisation in Sus scrofa: microsome [Fukasawa 1981b]; membrane (bound, type II) [Lorey 2000]; membrane (cell surface-associated) [Lorey 2002]; membrane [Engel 2003]
Source tissue in Sus scrofa: kidney [Heins 1988, Gonschor 1985, Harada 1984, Heins 1984, Fukasawa 1981b, Fukasawa 1978, Lorey 2000, Stockel-Maschek 2000, Faust 2003, Stoeckel-Maschek 2003, Lorey 2002, Gilmore 2006, Kim 2005, Bourgault 2008]; liver [Fukasawa 1983, Fukasawa 1981b]; pancreas [Ichinose 1982, Yoshimoto 1982]; kidney (microvillar membrane) [Macnair 1979]; small intestine (brush-border membrane) [Svensson 1978]; kidney (brush-border membrane) [Kenny 1976]; seminal plasma [Ohkubo 1994]; epithelium [Lorey 2000]; B-lymphocyte [Faust 2003]; macrophage [Faust 2003]; T-lymphocyte [Faust 2003]; kidney (cortex) [Engel 2003]; kidney cortex [Engel 2006]
Post-translational modification in Sus scrofa: side-chain modification (glycoprotein) [Gonschor 1985, Fukasawa 1978]; side-chain modification (contains about 18% carbohydrate) [Gonschor 1985]; side-chain modification [Fukasawa 1983, Fukasawa 1981b]; side-chain modification (contains 18.3% of carbohydrate consisting of mannose, galactose, fucose, glucosamine and sialic acid) [Fukasawa 1978]; glycoprotein (type II) [Lorey 2000]; glycoprotein (glycosylation is a prerquisite for tetramer formation) [Rosenblum 2003]; glycoprotein (N-glycosylation at Asn279 is important for adenosine deaminase binding) [Engel 2003]
Subunits in Sus scrofa: dimer (2 * 130000, SDS-PAGE) [Gonschor 1985, Macnair 1979, Kenny 1976]; dimer (2 * 115000, SDS-PAGE) [Yoshimoto 1982]; x * 130000, SDS-PAGE [Fukasawa 1981b]; dimer (2 * 137000, SDS-PAGE) [Svensson 1978]; dimer (2 * 100000, gel filtration with 6 M guanidine hydrochloride) [Fukasawa 1978]; trimer (3 * 115000, SDS-PAGE in absence of 2-mercaptoethanol) [Ohkubo 1994]; trimer (3 * 105000, SDS-PAGE in presence of 2-mercaptoethanol) [Ohkubo 1994]; tetramer (may be important for adhesion of the enzyme to cells) [Rosenblum 2003]; dimer (is likely to enhance the receptor-ligand affinity by bivalent interaction which may be critical for signal transduction into the cell) [Engel 2003]; oligomerization study [Engel 2003]; tetramer (dimerization of dimers on the cell surface) [Engel 2003]
Molecular weight in Sus scrofa: 130000 Da (2 * 130000, SDS-PAGE) [Gonschor 1985, Macnair 1979, Kenny 1976]; 240000 Da (gel filtration) [Gonschor 1985]; 360000 Da (gel filtration) [Fukasawa 1983]; 300000 Da (gel filtration) [Ichinose 1982]; 115000 Da (2 * 115000, SDS-PAGE) [Yoshimoto 1982]; 230000 Da (gel filtration) [Yoshimoto 1982, Svensson 1978]; 130000 Da (x * 130000, SDS-PAGE) [Fukasawa 1981b]; 137000 Da (2 * 137000, SDS-PAGE) [Svensson 1978]; 100000 Da (2 * 100000, gel filtration with 6 M guanidine hydrochloride) [Fukasawa 1978]; 280000 Da (gel filtration, equilibrium sedimentation) [Kenny 1976]; 105000 Da (3 * 105000, SDS-PAGE in presence of 2-mercaptoethanol) [Ohkubo 1994]; 115000 Da (3 * 115000, SDS-PAGE in absence of 2-mercaptoethanol) [Ohkubo 1994]; 290000 Da (non-denaturing PAGE) [Ohkubo 1994]; 310000 Da (gel filtration) [Ohkubo 1994]
pH optimum in Sus scrofa: 7.8-9 [Gonschor 1985]; 7.8-8 (hydrolysis of Gly-Pro-4-nitroanilide) [Fukasawa 1983]; 8.5-9 [Ichinose 1982]; 8 (hydrolysis of Gly-Pro-2-naphthylamide) [Yoshimoto 1982]; 7.8-8 (liver and kidney enzyme) [Fukasawa 1981b]; 8 [Ohkubo 1994]; 7.6 (assay at) [Stockel-Maschek 2000, Stoeckel-Maschek 2003]; 7.2 (assay at) [Lorey 2002]
Temperature optimum in Sus scrofa: 35-45 °C [Gonschor 1985]; 30 °C (in vitro assay at) [Lorey 2000]; 37 °C (in vivo assay at) [Lorey 2000]; 30 °C (assay at) [Stockel-Maschek 2000, Stoeckel-Maschek 2003]; 30-37 °C (assay at) [Lorey 2002]
pH stability in Sus scrofa: 3.5-11 (reversible denaturation in the range) [Gonschor 1985]; 6.5-9 (37°C, 1 h, stable) [Yoshimoto 1982]; 4.6-11 (37°C, 45 min, less than 25% loss of activity, kidney enzyme) [Fukasawa 1981b]; 5.8-10 (37°C, 45 min, less than 25% loss of activity, liver enzyme) [Fukasawa 1981b]; 5.5-9.5 (4°C, 24 h, stable) [Ohkubo 1994]
Thermal stability in Sus scrofa: 45 °C (reversible denaturation below) [Gonschor 1985]; 50 °C (10 min, stable) [Ichinose 1982]; 60 °C (10 min, stable) [Ichinose 1982]; 70 °C (10 min, 80% loss of activity) [Ichinose 1982]; 40 °C (pH 7.0, 1 h) [Yoshimoto 1982]; 66 °C (kidney enzyme is fairly stable, liver enzyme is rapidly inactivated) [Fukasawa 1981b]; 50 °C (30 min, stable up to) [Ohkubo 1994]
Stability in Sus scrofa: inactivation by photosensitization in presence of methylene blue [Harada 1984]; modification of 4 His residues per subunit using diethyldicarbonate results in 30% inactivation [Harada 1984]; N-bromosuccinimide almost completely inactivates with the modification of only one Trp residue per subunit, protective action of the substrate and inhibitors such as Ala-Pro-Ala and Pro-Pro [Harada 1984]; treatment with trypsin, chymotrypsin A, pronase P and papain decrease the activity of the kidney enzyme [Fukasawa 1981b]; resistant against several cycles of repeated freezing and thawing [Ohkubo 1994]
Storage in Sus scrofa: -30°C, 20 mM Tris-HCl, pH 8.0, stable for several months [Ohkubo 1994]; 4°C, 20 mM Tris-HCl, pH 8.0, stable for at least 6 weeks [Ohkubo 1994]
Crystal structure in Sus scrofa: enzyme forms tetramers in crystals, which may depend on native glycosylation [Rosenblum 2003]; 20 mg/ml purified enzyme, sitting drop vapour diffusion method, room temperature, several days, from 20-22% PEG 2000, 0.1 ammonium sulfate, 0.1 M Tris-HCl, pH 8.0, covering of the drops with perfluoropolyether oil, humidity control during harvest of crystals, multiple wavelength anomalous dispersion using a mercury derivative and subsequent noncrystallographic symmetry averaging, structure determination and analysis, modeling [Engel 2003]; DPIV complexes with a t-butyl-Gly-Pro-Ile tripeptide, Pro-boroPro, tert-butyl-Gly-L-Pro-L-Ile, 7-benzyl-1,3-dimethyl-8-piperazin-1-yl-3,7-dihydro-purine-2,6-dione and 4-(2-aminoethyl)-benzene sulfonyl fluoride [Engel 2006]
Cloning in Sus scrofa: overexpression in CHO cells [Lorey 2002]; DNA sequence determination and analysis [Engel 2003]
Purification in Sus scrofa: partial [Ichinose 1982]; from kidney cortex, 280fold [Engel 2003]
Application in Sus scrofa: analysis (the enzyme can be used for peptide sequence analysis) [Gonschor 1985]; pharmacology (enzyme is a target for drug design) [Engel 2003]; medicine (inhibition of DPP-IV can be an effective approach to treat type 2 diabetes mellitus by potentiating insulin secretion. 6-{2-[2-(5-cyano-4,5-dihydropyrazol-1-yl)-2-oxoethylamino]ethylamino}nicotinonitrile, i.e. KR-62436, could be good lead compound for further development as a new anti-diabetic agent) [Kim 2005]; medicine (pituitary adenylate cyclase-activating polypeptide (PACAP) is a neuropeptide with promising therapeutic applications for the treatment of several pathophysiological states related to neurodegenerative diseases. However, its use for therapeutic applications is actually limited by its restricted bioavailability and rapid degradation. N-terminal modifications confer resistance to dipeptidyl peptidase IV, a major proteolytic process involved in PACAP degradation) [Bourgault 2008]
Names used in Sus scrofa: CD26 [Lorey 2000, Faust 2003, Lorey 2002]; dipeptidyl peptidase IV [Lorey 2000, Faust 2003, Stoeckel-Maschek 2003, Rosenblum 2003, Lorey 2002, Engel 2003]; DP IV [Lorey 2000, Faust 2003, Lorey 2002, Engel 2003]; DPP IV [Stoeckel-Maschek 2003, Rosenblum 2003]; enzyme belongs to the protease clan SC [Rosenblum 2003]; DPP-IV [Kim 2005, Taldone 2008, Faidley 2006]; dipeptidyl peptidase-IV [Taldone 2008, Faidley 2006]; DPP-4 [Drucker 2007]

References:
[Heins 1988] Heins, J.; Welker, P.; Schönlein, C.; Born, I.; Hartrodt, B.; Neubert, K.; Tsuru, D.; Barth, A. Mechanism of proline-specific proteinases: (I) Substrate specificity of dipeptidyl peptidase IV from pig kidney and proline-specific endopeptidase from Flavobacterium meningosepticum (1988), Biochim. Biophys. Acta, 954, 161-169.
[Gonschor 1985] Gonschor, H.; Schäfer, W. Dipeptidyl peptidase IV. Purification for use in peptide sequencing (1985), Biol. Chem. Hoppe-Seyler, 366, 157-165.
[Harada 1984] Harada, M.; Hiraoka, B.Y.; Fukasawa, K.M.; Fukasawa, K. Chemical modification of dipeptidyl peptidase iv: involvement of an essential tryptophan residue at the substrate binding site (1984), Arch. Biochem. Biophys., 234, 622-628.
[Heins 1984] Heins, J.; Neubert, K.; Barth, A.; Canizaro, P.C.; Behal, F.J. Kinetic investigation of the hydrolysis of aminoacyl p-nitroanilides by dipeptidyl peptidase IV from human and pig kidney (1984), Biochim. Biophys. Acta, 785, 30-35.
[Fukasawa 1983] Fukasawa, K.M.; Fukasawa, K.; Hiraoka, B.Y.; Harada, M. Characterization of a soluble form of dipeptidyl peptidase IV from pig liver (1983), Experientia, 39, 1005-1007.
[Ichinose 1982] Ichinose, M.; Maeda, R.; Fukuda, T.; Watanabe, B.; Ishimaru, T.; Izumi, M.; Miyake, S.; Takamori, M. Partial purification and characterization of glycylprolyl dipeptidyl aminopeptidase in porcine pancreas (1982), Biochim. Biophys. Acta, 719, 527-531.
[Yoshimoto 1982] Yoshimoto, T.; Kita, T.; Ichinose, M.; Tsuru, D. Dipeptidyl aminopeptidase IV from porcine pancreas (1982), J. Biochem., 92, 275-282.
[Fukasawa 1981b] Fukasawa, K.M.; Fukasawa, K.; Hiraoka, B.Y.; Harada, M. Comparison of dipeptidyl peptidase IV prepared from pig liver and kidney (1981), Biochim. Biophys. Acta, 657, 179-189.
[Macnair 1979] Macnair, R.D.C.; Kenny, A.J. Proteins of the kidney microvillar membrane. The amphipathic form of dipeptidyl peptidase IV (1979), Biochem. J., 179, 379-395.
[Svensson 1978] Svensson, B.; Danielsen, M.; Staun, M.; Jeppesen, L.; Noren, O.; Sjöström, H. An amphiphilic form of dipeptidyl peptidase IV from pig small-intestinal brush-border membrane. Purification by immunoadsorbent chromatography and some properties (1978), Eur. J. Biochem., 90, 489-498.
[Fukasawa 1978] Fukasawa, K.M.; Fukasawa, K.; Harada, M. Dipeptidyl aminopeptidase IV, a glycoprotein from pig kidney (1978), Biochim. Biophys. Acta, 535, 161-166.
[Kenny 1976] Kenny, A.J.; Booth, A.G.; George, S.G.; Ingram, J.; Kershaw, D.; Wood, E.J.; Young, A.R. Dipeptidyl peptidase IV, a kidney brush-border serine peptidase (1976), Biochem. J., 155, 169-182.
[Ohkubo 1994] Ohkubo, I.; Huang, K.; Ochiai, Y.; Takagaki, M.; Kani, K. Dipeptidyl peptidase IV from porcine seminal plasma: purification, characterization, and N-terminal amino acid sequence (1994), J. Biochem., 116, 1182-1186.
[Lorey 2000] Lorey, S.; Faust, J.; Buhling, F.; Ansorge, S.; Neubert, K. A new type of fluorogenic substrates for determination of cellular dipeptidyl peptidase IV (DP IV/CD26) activity (2000), Adv. Exp. Med. Biol., 477, 111-115.
[Stockel-Maschek 2000] Stockel-Maschek, A.; Stiebitz, B.; Born, I.; Faust, J.; Mogelin, W.; Neubert, K. Potent inhibitors of dipeptidyl peptidase IV and their mechanisms of inhibition (2000), Adv. Exp. Med. Biol., 477, 117-123.
[Faust 2003] Faust, J.; Fuchs, P.; Wrenger, S.; Reinhold, D.; Stoeckel-Maschek, A.; Kaehne, T.; Ansorge, S.; Neubert, K. Dipeptidyl peptidase IV inhibitors with the N-terminal MXP sequence: structure-activity-relationships (2003), Adv. Exp. Med. Biol., 524, 175-179.
[Stoeckel-Maschek 2003] Stoeckel-Maschek, A.; Stiebitz, B.; Faust, J.; Born, I.; Kaehne, T.; Gorrell, M.D.; Neubert, K. Different inhibition mechanisms of dipeptidyl peptidase IV by tryptophan containing peptides and amides (2003), Adv. Exp. Med. Biol., 524, 69-72.
[Rosenblum 2003] Rosenblum, J.S.; Kozarich, J.W. Prolyl peptidases: a serine protease subfamily with high potential for drug discovery (2003), Curr. Opin. Chem. Biol., 7, 496-504.
[Lorey 2002] Lorey, S.; Faust, J.; Mrestani-Klaus, C.; Kaehne, T.; Ansorge, S.; Neubert, K.; Buehling, F. Transcellular proteolysis demonstrated by novel cell surface-associated substrates of dipeptidyl peptidase IV (CD26) (2002), J. Biol. Chem., 277, 33170-33177.
[Engel 2003] Engel, M.; Hoffmann, T.; Wagner, L.; Wermann, M.; Heiser, U.; Kiefersauer, R.; Huber, R.; Bode, W.; Demuth, H.U.; Brandstetter, H. The crystal structure of dipeptidyl peptidase IV (CD26) reveals its functional regulation and enzymatic mechanism (2003), Proc. Natl. Acad. Sci. USA, 100, 5063-5068.
[Gilmore 2006] Gilmore, B.F.; Carson, L.; McShane, L.L.; Quinn, D.; Coulter, W.A.; Walker, B. Synthesis, kinetic evaluation, and utilization of a biotinylated dipeptide proline diphenyl phosphonate for the disclosure of dipeptidyl peptidase IV-like serine proteases (2006), Biochem. Biophys. Res. Commun., 347, 373-379.
[Kim 2005] Kim, K.R.; Rhee, S.D.; Kim, H.Y.; Jung, W.H.; Yang, S.D.; Kim, S.S.; Ahn, J.H.; Cheon, H.G. KR-62436, 6-{2-[2-(5-cyano-4,5-dihydropyrazol-1-yl)-2-oxoethylamino]ethylamino}nicotinonitrile, is a novel dipeptidyl peptidase-IV (DPP-IV) inhibitor with anti-hyperglycemic activity (2005), Eur. J. Pharmacol., 518, 63-70.
[Engel 2006] Engel, M.; Hoffmann, T.; Manhart, S.; Heiser, U.; Chambre, S.; Huber, R.; Demuth, H.U.; Bode, W. Rigidity and flexibility of dipeptidyl peptidase IV: crystal structures of and docking experiments with DPIV (2006), J. Mol. Biol., 355, 768-783.
[Taldone 2008] Taldone, T.; Zito, S.W.; Talele, T.T. Inhibition of dipeptidyl peptidase-IV (DPP-IV) by atorvastatin (2008), Bioorg. Med. Chem. Lett., 18, 479-484.
[Drucker 2007] Drucker, D.J. Dipeptidyl peptidase-4 inhibition and the treatment of type 2 diabetes: preclinical biology and mechanisms of action (2007), Diabetes Care, 30, 1335-1343.
[Faidley 2006] Faidley, T.D.; Leiting, B.; Pryor, K.D.; Lyons, K.; Hickey, G.J.; Thompson, D.R. Inhibition of dipeptidyl-peptidase IV does not increase circulating IGF-1 concentrations in growing pigs (2006), Exp. Biol. Med., 231, 1373-1378.
[Bourgault 2008] Bourgault, S.; Vaudry, D.; Botia, B.; Couvineau, A.; Laburthe, M.; Vaudry, H.; Fournier, A. Novel stable PACAP analogs with potent activity towards the PAC1 receptor (2008), Peptides, 29, 919-932.